Curated chemical-gene interactions, Comparative Toxicogenomics Database
Organism: Mus musculus

The compound results in decreased activity of protein:
- Top1, Top2a (PMID 12113771)

Compound: captafol (MeSH C001614)
